# Ascorbate
KEGG compound C00072
Also called: Ascorbic acid; L-Ascorbate; L-Ascorbic acid; Vitamin C

Properties
* Formula: C6H8O6
* Exact mass: 176.0321
* Mol weight: 176.12

Reactions
* Oxygen + 2 Ascorbate <=> 2 Dehydroascorbate + 2 H2O (R00068, EC 1.10.3.3)
* NAD+ + 2 Ascorbate <=> NADH + 2 Monodehydroascorbate + H+ (R00095, EC 1.6.5.4)
* L-Galactono-1,4-lactone + 2 Ferricytochrome c <=> Ascorbate + 2 Ferrocytochrome c + 2 H+ (R00640, EC 1.3.2.3)
* L-Galactono-1,4-lactone + Oxygen <=> Ascorbate + Hydrogen peroxide (R00643, EC 1.3.3.12)
* Ascorbate + Hydrogen peroxide <=> Dehydroascorbate + 2 H2O (R00644, EC 1.11.1.11)
* 2 Ascorbate + Acceptor <=> 2 Monodehydroascorbate + Reduced acceptor (R00645, EC 1.14.-.-)
* Ascorbate + Oxygen + H2O <=> Threonate + Oxalate (R00646)
* Ascorbate <=> L-xylo-Hexulonolactone (R00647, EC 1.1.3.8)
* Dehydroascorbate + 2 Glutathione <=> Glutathione disulfide + Ascorbate (R01108, EC 1.8.5.1)
* Dopamine + 2 Ascorbate + Oxygen <=> L-Noradrenaline + 2 Monodehydroascorbate + H2O (R02535, EC 1.14.17.1)
* Ferricytochrome b5 + Ascorbate <=> Monodehydroascorbate + Ferrocytochrome b5 + H+ (R03147)
* 2 Monodehydroascorbate <=> Dehydroascorbate + Ascorbate (R03186, EC 1.11.1.11)
* [Peptide]-glycine + 2 Ascorbate + Oxygen <=> [Peptide]-(2S)-2-hydroxyglycine + 2 Monodehydroascorbate + H2O (R03912, EC 1.14.17.3)
* Violaxanthin + Ascorbate <=> Antheraxanthin + Dehydroascorbate + H2O (R07178, EC 1.23.5.1)
* Antheraxanthin + Ascorbate <=> Zeaxanthin + Dehydroascorbate + H2O (R07179, EC 1.23.5.1)
* 1-Aminocyclopropane-1-carboxylate + Ascorbate + Oxygen <=> Ethylene + Cyanide ion + Dehydroascorbate + CO2 + 2 H2O (R07214, EC 1.14.17.4)
* Protein N(pi)-phospho-L-histidine + Ascorbate <=> Protein histidine + L-Ascorbate 6-phosphate (R07671, EC 2.7.1.194)
* Ascorbate + 2 Ferricytochrome c <=> Dehydroascorbate + 2 Ferrocytochrome c + 2 H+ (R07679, EC 1.3.2.3)
* Trypanothione + Dehydroascorbate <=> Trypanothione disulfide + Ascorbate (R08358)
* 2 Ascorbate + Hydrogen peroxide <=> 2 Monodehydroascorbate + 2 H2O (R09540, EC 1.11.1.11)
* Ascorbate + Fe3+ <=> Monodehydroascorbate + Fe2+ (R09739, EC 7.2.1.3)
* L-Gulono-1,4-lactone + Oxygen <=> Ascorbate + Hydrogen peroxide (R10053, EC 1.1.3.8)
* Violaxanthin + 2 Ascorbate <=> Zeaxanthin + 2 Dehydroascorbate + 2 H2O (R10055, EC 1.23.5.1)

Pathways
* Ascorbate and aldarate metabolism (map00053)
* Glutathione metabolism (map00480)
* Metabolic pathways (map01100)
* Biosynthesis of secondary metabolites (map01110)
* Microbial metabolism in diverse environments (map01120)
* Biosynthesis of cofactors (map01240)
* Phosphotransferase system (PTS) (map02060)
* HIF-1 signaling pathway (map04066)
* Vitamin digestion and absorption (map04977)

Modules
* Ascorbate biosynthesis, plants, fructose-6P => ascorbate (M00114)
* Ascorbate biosynthesis, animals, glucose-1P => ascorbate (M00129)
* Ascorbate degradation, ascorbate => D-xylulose-5P (M00550)

Classification
* Compounds with biological roles > Vitamins and cofactors > Vitamins > Water-soluble vitamins

Comment
* Same as: D00018

Cross-references
* CAS: 50-81-7
* PubChem: 3372
* ChEBI: 29073 38290
* KNApSAcK: C00001179
* PDB-CCD: ASC[PDBj]
* J-GLOBAL: J2.301I
